EC 1.8.1.B1: thioredoxin glutathione reductase (BRENDA) (part 3 of 4)

kcat (continued):
- 8 s-1 for thioredoxin disulfide (mutant enzyme C574A, in 0.1 M potassium phosphate buffer and 10 mM EDTA (pH 7.4) at 25°C); Schistosoma mansoni [Huang 2011]
- 8.16 s-1 for 5,5'-dithiobis(2-nitrobenzoic acid) (at 25°C in 0.1 M potassium phosphate (pH 7.4)); Schistosoma japonicum [Song 2012]
- 8.65 s-1 for 2-hydroxyethyl disulfide (at 25°C in 0.1 M potassium phosphate (pH 7.4)); Schistosoma japonicum [Song 2012]
- 8.79 s-1 for thioredoxin disulfide (pH 7.4, 25°C); Opisthorchis viverrini [Prum 2020]
- 9 s-1 for thioredoxin disulfide (mutant enzyme C520A, in 0.1 M potassium phosphate buffer and 10 mM EDTA (pH 7.4) at 25°C); Schistosoma mansoni [Huang 2011]

kcat/KM:
- 0.31 mM-1 s-1 for 5,5'-dithio-bis(2-nitrobenzoic acid) (mutant C574S, pH 7.0, temperature not specified in the publication); Echinococcus granulosus [Wu 2017]
- 0.35 mM-1 s-1 for 5,5'-dithio-bis(2-nitrobenzoic acid) (mutant C519S, pH 7.0, temperature not specified in the publication); Echinococcus granulosus [Wu 2017]
- 0.38 mM-1 s-1 for glutathione disulfide (mutant C574S, pH 7.0, temperature not specified in the publication); Echinococcus granulosus [Wu 2017]
- 0.47 mM-1 s-1 for glutathione disulfide (mutant C519S, pH 7.0, temperature not specified in the publication); Echinococcus granulosus [Wu 2017]
- 1.45 mM-1 s-1 for 5,5'-dithio-bis(2-nitrobenzoic acid) (wild-type, pH 7.0, temperature not specified in the publication); Echinococcus granulosus [Wu 2017]
- 1.87 mM-1 s-1 for glutathione disulfide (wild-type, pH 7.0, temperature not specified in the publication); Echinococcus granulosus [Wu 2017]
- 108 mM-1 s-1 for GSSG (at 25°C in 0.1 M potassium phosphate (pH 7.4)); Schistosoma japonicum [Song 2012]
- 119 mM-1 s-1 for 5,5'-dithiobis(2-nitrobenzoic acid) (at 25°C in 0.1 M potassium phosphate (pH 7.4)); Schistosoma japonicum [Song 2012]
- 1360 mM-1 s-1 for NADPH (with glutaredoxin as cosubstrate, at 25°C in 0.1 M potassium phosphate (pH 7.4)); Schistosoma japonicum [Song 2012]
- 1480 mM-1 s-1 for thioredoxin disulfide (at 25°C in 0.1 M potassium phosphate (pH 7.4)); Schistosoma japonicum [Song 2012]
- 150 mM-1 s-1 for glutathione disulfide (cytosolic isoform, pH 7.8, temperature not specified in the publication); Taenia solium [Plancarte 2015]
- 21 mM-1 s-1 for 5,5'-dithiobis(2-nitrobenzoic acid) (cytosolic isoform, pH 7.8, temperature not specified in the publication); Taenia solium [Plancarte 2015]
- 22 mM-1 s-1 for GSSG (at pH 7.8 and 25°C); Taenia crassiceps [Guevara-Flores 2010]
- 28 mM-1 s-1 for glutathione-hydroxyethyl disulfide (cytosolic isoform, pH 7.8, temperature not specified in the publication); Taenia solium [Plancarte 2015]
- 2800 mM-1 s-1 for 5,5'-dithiobis(2-nitrobenzoic acid) (mitochondrial isoform, pH 7.8, temperature not specified in the publication); Taenia solium [Plancarte 2015]
- 3.1 mM-1 s-1 for 2-hydroxyethyl disulfide (at 25°C in 0.1 M potassium phosphate (pH 7.4)); Schistosoma japonicum [Song 2012]
- 34 mM-1 s-1 for NADPH (cytosolic isoform, pH 7.8, temperature not specified in the publication); Taenia solium [Plancarte 2015]
- 3430 mM-1 s-1 for NADPH (pH 7.8, 25°C); Taenia crassiceps [Rendon 2018]
- 390 mM-1 s-1 for glutathione-hydroxyethyl disulfide (mitochondrial isoform, pH 7.8, temperature not specified in the publication); Taenia solium [Plancarte 2015]
- 420 mM-1 s-1 for glutathione disulfide (mitochondrial isoform, pH 7.8, temperature not specified in the publication); Taenia solium [Plancarte 2015]
- 5.2 mM-1 s-1 for thioredoxin disulfide (cytosolic isoform, pH 7.8, temperature not specified in the publication); Taenia solium [Plancarte 2015]
- 510 mM-1 s-1 for NADPH (with 5,5'-dithiobis(2-nitrobenzoic acid) as cosubstrate, at 25°C in 0.1 M potassium phosphate (pH 7.4)); Schistosoma japonicum [Song 2012]
- 540 mM-1 s-1 for thioredoxin disulfide (at pH 7.8 and 25°C); Taenia crassiceps [Guevara-Flores 2010]
- 58.5 mM-1 s-1 for NADPH (with GSSG as cosubstrate, at 25°C in 0.1 M potassium phosphate (pH 7.4)); Schistosoma japonicum [Song 2012]
- 640 mM-1 s-1 for thioredoxin disulfide (pH 7.4, 25°C); Opisthorchis viverrini [Prum 2020]
- 7500 mM-1 s-1 for glutathione disulfide (pH 7.4, 25°C); Opisthorchis viverrini [Prum 2020]
- 7900 mM-1 s-1 for NADPH (mitochondrial isoform, pH 7.8, temperature not specified in the publication); Taenia solium [Plancarte 2015]
- 8.7 mM-1 s-1 for 5,5'-dithiobis(2-nitrobenzoic acid) (at pH 7.8 and 25°C); Taenia crassiceps [Guevara-Flores 2010]
- 830 mM-1 s-1 for glutathione disulfide (pH 7.8, 25°C); Taenia crassiceps [Rendon 2018]
- 9.3 mM-1 s-1 for GSH (at 25°C in 0.1 M potassium phosphate (pH 7.4)); Schistosoma japonicum [Song 2012]

Specific activity:
- 1536-well based kinetic absorbance assay for thioredoxin glutathione reductase. The assay uses the catalytic reduction of DTNB by NADPH in the presence of thioredoxin glutathione reductase; Schistosoma mansoni [Lea 2008]
- 0.0125 µmol/min/mg (substrate: glutathione disulfide, recombinant wild-type enzyme, pH 6.9, 25°C); Homo sapiens [Brandstaedter 2018]
- 0.0599 µmol/min/mg (substrate: thioredoxin disulfide, mutant enzyme U642C,pH 7.4, 25°C); Homo sapiens [Brandstaedter 2018]
- 0.0947 µmol/min/mg (substrate: thioredoxin disulfide, recombinant wild-type enzyme, pH 7.4, 25°C); Homo sapiens [Brandstaedter 2018]
- 10.3 µmol/min/mg (5,5'-dithiobis(2-nitrobenzoic acid) + NADPH); Taenia crassiceps [Rendon 2004]
- 10100 µmol/min/mg (mitochondrial isoform, substrate 5,5'-dithiobis(2-nitrobenzoic acid), pH 7.8, temperature not specified in the publication); Taenia solium [Plancarte 2015]
- 1091 µmol/min/mg (after 31fold purification, using 5,5'-dithiobis(2-nitrobenzoic acid) as substrate, at pH 7.8 and 25°C); Taenia crassiceps [Guevara-Flores 2010]
- 11.7 µmol/min/mg (crude extract, using GSSG as substrate, at pH 7.8 and 25°C); Taenia crassiceps [Guevara-Flores 2010]
- 12.1 µmol/min/mg (with HED as substrate, at pH 7.4 and 25°C); Schistosoma japonicum [Song 2012]
- 128.5 µmol/min/mg (crude extract, using hydroxyethyl disulfide as substrate, at pH 7.8 and 25°C); Taenia crassiceps [Guevara-Flores 2010]
- 1300 µmol/min/mg (mitochondrial isoform, substrate glutathione disulfide, pH 7.8, temperature not specified in the publication); Taenia solium [Plancarte 2015]
- 17.5 µmol/min/mg (thioredoxin disulfide + NADPH); Taenia crassiceps [Rendon 2004]
- 2.19 µmol/min/mg (with GSSG as substrate, at pH 7.4 and 25°C); Schistosoma japonicum [Song 2012]
- 2140 µmol/min/mg (cytosolic isoform, substrate 5,5'-dithiobis(2-nitrobenzoic acid), pH 7.8, temperature not specified in the publication); Taenia solium [Plancarte 2015]
- 2243 µmol/min/mg (after 31fold purification, using hydroxyethyl disulfide as substrate, at pH 7.8 and 25°C); Taenia crassiceps [Guevara-Flores 2010]
- 229 µmol/min/mg (after 31fold purification, using GSSG as substrate, at pH 7.8 and 25°C); Taenia crassiceps [Guevara-Flores 2010]
- 3.33 µmol/min/mg (with thioredoxin disulfide as substrate, at pH 7.4 and 25°C); Schistosoma japonicum [Song 2012]
- 35 µmol/min/mg (crude extract, using 5,5'-dithiobis(2-nitrobenzoic acid) as substrate, at pH 7.8 and 25°C); Taenia crassiceps [Guevara-Flores 2010]
- 4.7 µmol/min/mg (GSSG + NADPH); Taenia crassiceps [Rendon 2004]
- 8.11 µmol/min/mg (with 5,5'-dithiobis(2-nitrobenzoic acid) as substrate, at pH 7.4 and 25°C); Schistosoma japonicum [Song 2012]
- 980 µmol/min/mg (cytosolic isoform, substrate glutathione disulfide, pH 7.8, temperature not specified in the publication); Taenia solium [Plancarte 2015]

Function:
- drug target (promising drug target for the treatment of schistosomiasis); Schistosoma mansoni [Silvestri 2018]
- drug target (the enzyme is a promising drug target, as this enzyme is parasite-specific and absent in their host. A study identifies compounds with extremely potent antischistosome activity. Certain compounds are active against all major schistosomes across different life cycle stages); Schistosoma mansoni, Schistosoma japonicum, Schistosoma haematobium [Tripathi 2020]
- drug target (the enzyme maybe a potential target for the development of novel agents against opisthorschiasis); Opisthorchis viverrini [Prum 2020]
- physiological function (the enzyme is able to protect glutamine synthetase from oxidative inactivation, suggesting that the enzyme is competent to contend with oxidative stress); Taenia crassiceps [Guevara-Flores 2010]
- physiological function (the enzyme is crucial for Opisthorchis viverrini survival); Opisthorchis viverrini [Prum 2020]
- physiological function (the enzyme is essential for maintaining the thiol-disulfide redox homeostasis of Schistosoma japonicum); Schistosoma japonicum [Song 2012]
- physiological function (the enzyme of the parasite is essential for the survival of schistosomes in the mammalian host); Schistosoma mansoni [Lyu 2020]
- physiological function (the enzyme plays a crucial role in maintaining redox homeostasis); Schistosoma mansoni [Huang 2011]
- physiological function (the enzyme plays a principal role in redox homeostasis maintenance); Fasciola gigantica [Kalita 2018a]
- physiological function (the enzyme plays an essential role in maintaining the redox homeostasis and antioxidant defenses in the parasite Fasciola gigantica. Parasitic flukes have a limited set of antioxidant proteins in contrast to their mammalian hosts. In platyhelminthic parasites, the two systems (glutathione/glutaredoxin system and thioredoxin system) are replaced by a single system of a multifunctional flavin containing chimeric selenoenzyme known as thioredoxin glutathione reductase, which donates electrons to both thioredoxin disulfide and glutathione disulfide in these parasites); Fasciola gigantica [Kalita 2019]
- physiological function (the enzyme plays an indispensible role in the redox biochemistry of parasitic flukes); Fasciola gigantica [Kalita 2018b]
- physiological function (under redox pressure, schistosomes survive in mammalian hosts with the help of thioredoxin glutathione reductase); Schistosoma mansoni, Schistosoma japonicum, Schistosoma haematobium [Tripathi 2020]

Expression:
- up-regulated (the expression levels in 35-day-old worms and 42-day-old female worms are approximately 7times higher than the 7- and 14-day-old worms, and over 2times higher than 21- and 28-day-old worms and 42-day-old male worms); Schistosoma japonicum [Han 2012]

Localisation:
- cytoplasm; Schistosoma mansoni [Prast-Nielsen 2011]
- cytosol; Echinococcus granulosus, Schistosoma mansoni [Salinas 2004]
- cytosol (isoform cTGR); Taenia solium [Plancarte 2015]
- cytosol (mitochondrial and cytosolic variants of TGR are generated from a single TGR gene); Echinococcus granulosus [Agorio 2003]
- mitochondrion; Echinococcus granulosus, Taenia crassiceps [Salinas 2004, Guevara-Flores 2010]
- mitochondrion (isoform mTGR); Taenia solium [Plancarte 2015]
- mitochondrion (mitochondrial and cytosolic variants of TGR are generated from a single TGR gene); Echinococcus granulosus [Agorio 2003]

Source tissue:
- no expression in caecum, muscle, and parenchyma of juvenile nor in spine and muscle of adult; Fasciola gigantica [Changklungmoa 2015]
- adult (thioredoxin glutathione reductase appears to be the major, if not the sole enzyme for these activities in adult worms, completely replacing thioredoxin reductase and glutathione reductase); Schistosoma mansoni [Alger 2002]
- cysticercus; Taenia crassiceps [Guevara-Flores 2019]
- egg; Fasciola gigantica [Changklungmoa 2015]
- integument (tegument and tegumental cell of juveniles and adults); Fasciola gigantica [Changklungmoa 2015]
- juvenile (tegument and tegumental cell of 2- and 4-week-old juveniles); Fasciola gigantica [Changklungmoa 2015]
- kidney; Mus musculus [Jurado 2003]
- larva; Taenia crassiceps [Guevara-Flores 2010]
- larval integument; Schistosoma japonicum [Han 2012]
- liver; Mus musculus [Jurado 2003]
- liver (TGR is regulated by both selenium availability and selenocysteine tRNA status. This regulation is more pronounced in liver, whereas in testes, the expression level is only slightly affected); Mus musculus [Sun 2005]
- lung; Mus musculus [Jurado 2003]
- ovary; Fasciola gigantica [Changklungmoa 2015]
- parenchyma (of adult); Fasciola gigantica [Changklungmoa 2015]
- spleen; Mus musculus [Jurado 2003]
- testis; Fasciola gigantica [Changklungmoa 2015]
- testis (TGR is not detected in the testes of a 20-day-old mouse. It is highly expressed in 7-month-old mouse testes. The enzyme accumulates in testes after puberty. The protein is particularly abundant in elongating spermatids at the site of mitochondrial sheath formation but is absent in mature sperm); Mus musculus [Su 2005]
- testis (TGR is regulated by both selenium availability and selenocysteine tRNA status. This regulation is more pronounced in liver, whereas in testes, the expression level is only slightly affected); Mus musculus [Sun 2005]
- testis (much higher number of TGR transcripts in testis than in the rest of organs); Mus musculus [Jurado 2003]

Post-translational modification:
- the glutathione reductase activity of TGR exhibits hysteretic behavior regulated by the [GSSG]/[GSH] ratio. This behavior is associated with glutathionylation by GSSG and abolished by deglutathionylation. TGR is glutathionylated at two Cys residues: Cys88 and Cys354 after 1 min incubation with 1 mM GSSG and NADPH. Absence of NADPH did not prevent glutathionylation; Echinococcus granulosus [Bonilla 2008]

Variants:
- analysis of TGR mutants reveales that the glutaredoxin domain is required for the glutathione reductase activity but does not affect the thioredoxin reductase activity. In contrast, both glutathione reductase and thioredoxin reductase activities are dependent on the Sec-containing redox center. The activity loss caused by the Sec-to-Cys mutation can be partially compensated by a Cys-to-Sec mutation of the neighboring residue, indicating that Sec can support catalysis at this alternative position; Echinococcus granulosus [Bonilla 2008]
- C28A (compared to the wild type enzyme, the mutant shows 38% activity with 5,5'-dithiobis(2-nitrobenzoic acid), 4% activity with GSSG, and 74% activity with thioredoxin disulfide); Schistosoma mansoni [Huang 2011]
- C28A/C31A (compared to the wild type enzyme, the mutant shows 50% activity with 5,5'-dithiobis(2-nitrobenzoic acid), 3% activity with GSSG, and 79% activity with thioredoxin disulfide); Schistosoma mansoni [Huang 2011]
- C31A (compared to the wild type enzyme, the mutant shows 38% activity with 5,5'-dithiobis(2-nitrobenzoic acid), 18% activity with GSSG, and 100% activity with thioredoxin disulfide); Schistosoma mansoni [Huang 2011]
- C31S (compared to the wild type enzyme, the mutant shows 100% activity with 5,5'-dithiobis(2-nitrobenzoic acid), 129% activity with GSSG, and 105% activity with thioredoxin disulfide); Schistosoma mansoni [Huang 2011]
- C31S (the mutant has negligible deglutathionylase and GR activities when compared with wild type enzyme); Echinococcus granulosus [Bonilla 2011]
- C34S (both the deglutathionylase and GR activities of the mutant are only slightly lower when compared with wild type enzyme); Echinococcus granulosus [Bonilla 2011]
- C519S (about 30% of wild-type activity with both substrates glutathione and 5,5'-dithio-bis(2-nitrobenzoic acid)); Echinococcus granulosus [Wu 2017]
- C519S (the selenium content of wild-type enzyme and the C519S mutant enzyme is 17% and 15%, respectively); Echinococcus granulosus [Salinas 2017]
- C520A (compared to the wild type enzyme, the mutant shows 31% activity with 5,5'-dithiobis(2-nitrobenzoic acid), 26% activity with GSSG, and 47% activity with thioredoxin disulfide); Schistosoma mansoni [Huang 2011]
- C520A/C574A (compared to the wild type enzyme, the mutant shows 38% activity with 5,5'-dithiobis(2-nitrobenzoic acid), 26% activity with GSSG, and 42% activity with thioredoxin disulfide); Schistosoma mansoni [Huang 2011]
- C573S (the selenium content of wild-type enzyme and the C574S mutant enzyme is 17% and 15%, respectively); Echinococcus granulosus [Salinas 2017]
- C574A (compared to the wild type enzyme, the mutant shows 38% activity with 5,5'-dithiobis(2-nitrobenzoic acid), 37% activity with GSSG, and 42% activity with thioredoxin disulfide); Schistosoma mansoni [Huang 2011]
- C574S (about 30% of wild-type activity with both substrates glutathione and 5,5'-dithio-bis(2-nitrobenzoic acid)); Echinococcus granulosus [Wu 2017]
- E330A/D334A (mutation of two key residues interacting with the inhibitor 4-aminopiazthiole. Inhibition at 0.5 mM 4-aminopiazthiole is indistinguishable from that of the wild type enzyme); Schistosoma mansoni [Fata 2021]
- E337A (mutation of E337 an interacting residue of the inhibitor indole-3-carbinol, Inhibition at 0.5 mM indole-3-carbinol is indistinguishable from that of the wild type enzyme); Schistosoma mansoni [Fata 2021]
- H464Q (mutant enzyme has only 2% of the wild-type activity. The pH dependence of Vmax for wild-type DmTrxR has pKa values of 6.4 and 9.3 on the DmTrxR-DmTrx-2 complex, whereas H464Q DmTrxR only has an observable pKa at 6.4, indicating that the pKa at pH 9.3 is contributed mainly by His464. The pKa at pH 6.4 is assigned to Cys57 and Cys490. The thiolate on Cys490 is the nucleophile in the reduction of Trx. In contrast to wild-type DmTrxR, H464Q DmTrxR does not stabilize a thiolate-FAD charge-transfer complex in the presence of excess NADPH. The rates of steps in both the reductive and the oxidative half-reactions are markedly diminished in H464Q DmTrxR as compared to those of wild-type enzyme, indicating that His464 is involved in both half-reactions); Drosophila melanogaster [Huang 2008]
- R451A (mutation mutation led to the decreased stability of the protein. Mutation significantly decreases both oxidoreductase activities (glutathione reductase and thioredoxin reductase) of the enzyme); Fasciola gigantica [Kalita 2019]
- U597C (compared to the wild type enzyme, the mutant shows 25% activity with 5,5'-dithiobis(2-nitrobenzoic acid), 21% activity with GSSG, and 18% activity with thioredoxin disulfide); Schistosoma mansoni [Huang 2011]
- U597C (the mutant displays significantly decreased enzyme activities compared to the wild type enzyme); Schistosoma mansoni [Prast-Nielsen 2011]
- U642C (in the wild-type enzyme, the KM value for NADPH is significantly higher than in the mutant enzyme, whereas the KM value for the oxidizing substrate thioredoxin disulfide in the wild-type enzyme is significantly lower than the Km-value of the mutant enzyme); Homo sapiens [Brandstaedter 2018]

Subunits:
- x * 64900, calculated from amino acid sequence; Schistosoma japonicum [Song 2012]
- x * 64940, calculated from amino acid sequence; Schistosoma japonicum [Han 2012]
- x * 65000, SDS-PAGE; Taenia crassiceps, Schistosoma japonicum [Guevara-Flores 2010, Song 2012]
- x * 65800, cytosolic isoform, x * 65800, mature mitochondrial isoform, x * 66000, SDS-PAGE of recombinant protein; Fasciola gigantica [Changklungmoa 2015]
- x * 66000, SDS-PAGE; Fasciola hepatica, Fasciola gigantica [Maggioli 2011, Kalita 2018b]
- dimer; Opisthorchis viverrini [Prum 2020]
- dimer (1 * 66000, gel electrophoresis under denaturing conditions); Taenia crassiceps [Rendon 2004]
- dimer (2 * 62000, SDS-PAGE, both cytosolic and mitochondrial isoform); Taenia solium [Plancarte 2015]
- dimer (2 * 66000, calculated and SDS-PAGE); Fasciola gigantica [Gupta 2016]
- homodimer; Echinococcus granulosus [Salinas 2017]
- homodimer (2 * 65000); Schistosoma mansoni [Prast-Nielsen 2011]

Molecular weight:
- 130000 Da (gel filtration); Fasciola gigantica [Gupta 2016]
- 132000 Da (gel filtration, both cytosolic and mitochondrial isoform); Taenia solium [Plancarte 2015]
- 136000 Da (gel filtration); Taenia crassiceps [Rendon 2004]
- 64900 Da (x * 64900, calculated from amino acid sequence); Schistosoma japonicum [Song 2012]
- 64940 Da (x * 64940, calculated from amino acid sequence); Schistosoma japonicum [Han 2012]
- 65000 Da (2 * 65000); Schistosoma mansoni [Prast-Nielsen 2011]
- 65000 Da (x * 65000, SDS-PAGE); Taenia crassiceps, Schistosoma japonicum [Guevara-Flores 2010, Song 2012]
- 66000 Da (1 * 66000, gel electrophoresis under denaturing conditions); Taenia crassiceps [Rendon 2004]
- 66000 Da (SDS-PAGE); Fasciola gigantica [Kalita 2018b]
- 66000 Da (calculated from sequence); Opisthorchis viverrini [Prum 2020]
- 66000 Da (x * 66000, SDS-PAGE); Fasciola hepatica [Maggioli 2011]

pH optimum:
- 7.2 (for 5,5'-dithiobis(2-nitrobenzoic acid) reductase activity); Taenia crassiceps [Guevara-Flores 2010]
- 7.8 (for glutathione reductase activity); Taenia crassiceps [Guevara-Flores 2010]
- 8 (cytosolic isoform); Taenia solium [Plancarte 2015]
- 8.5 (mitochondrial isoform, substrate 5,5'-dithiobis(2-nitrobenzoic acid)); Taenia solium [Plancarte 2015]
- 9.5 (mitochondrial isoform, substrate glutathione disulfide); Taenia solium [Plancarte 2015]

Temperature optimum:
- 28 °C (for 5,5'-dithiobis(2-nitrobenzoic acid) reductase activity); Taenia crassiceps [Guevara-Flores 2010]
- 40 °C (both cytolsolic and mitochondrial isoform); Taenia solium [Plancarte 2015]
- 40 °C (for glutathione reductase activity); Taenia crassiceps [Guevara-Flores 2010]

Temperature range:
- 65 °C (both cytolsolic and mitochondrial isoform, complete loss of activity); Taenia solium [Plancarte 2015]

pI:
- 5.2; Taenia crassiceps [Rendon 2004]
- 6.3 (calculated); Fasciola gigantica [Gupta 2016]
- 6.3 (calculated from amino acid sequence); Schistosoma japonicum [Han 2012]
- 6.4 (calculated from amino acid sequence); Schistosoma japonicum [Song 2012]

Stability:
- activities; Fasciola gigantica [Kalita 2018a]
- continuous freezing and thawing results in loss of the enzyme activity; Taenia crassiceps [Rendon 2004]
- the Grx domain stabilizes the full-length FgTGRsec protein for efficient catalysis; Fasciola gigantica [Kalita 2018a]
- the urea-induced unfolding of the recombinant enzyme (FgTGRsec) and its N-terminal truncated variant (DELTANTDFgTGRsec) undergo unfolding in a three state manner. First, the protein undergoes a conformational transition rendering a near-native state with no FAD bound, and then full unfolding of the apodimer occurs without dissociation. The Grx domain stabilizes the global FgTGRsec structure and positively regulates FgTGRsec activity, and alteration in the FAD microenvironment is directly proportional to the loss of thioredoxin reductase (TrxR) and glutathione reductase; Fasciola gigantica [Kalita 2018a]

Storage:
- -20°C, purified enzyme, 15 days, remains stable; Taenia crassiceps [Guevara-Flores 2010]

Crystal structure:
- crystal structure at 2.2 A resolution of TGR, deleted in the last two residues; Schistosoma mansoni [Angelucci 2008]
- crystallization of the enzyme in complex with 1,8-naphthyridine-2 carboxylate and with the 1-(2-hydroxyethyl)piperazine derivatives, sitting drop vapor diffusion method; Schistosoma mansoni [Silvestri 2018]
- in complex with FAD, orthorhombic space group P212121, with unit-cell parameters a 84.185, b 86.47, c 183.164 A; Schistosoma japonicum [Li 2014]
- modeled structure is a functional dimer, and contains a Grx domain (residues 2183), a FAD/NADPH-binding domain or TrxR domain (residues 109450) and a dimerization domain (residues 470598); Fasciola gigantica [Gupta 2016]
- molecular docking of inhibitory compounds into the NADPH binding site, the active site of the thioredoxin reductase domain and the glutaredoxin active site. The most favoured binding site for all compounds is the oxidized glutathione-binding pocket of the thioredoxin reductase domain; Schistosoma japonicum [Huang 2015]
- molecular docking of inhibitory compounds into the NADPH binding site, the active site of the thioredoxin reductase domain and the glutaredoxin active site. The most favoured binding site for all compounds is the oxidized glutathione-binding pocket of the thioredoxin reductase domain. Peptide fragments Phe505'-Leu508' and Pro572'-Thr577' play a critical role in the interactions with the inhibitors; Schistosoma mansoni [Huang 2015]
- sitting drop method; Schistosoma mansoni [Fata 2021]
- to 2.7 A resolution, space group of P43212, one physiological homodimer per asymmetric unit. Structure displays distinct binding sites for thioredoxin and the glutaredoxin domain, a single glutathione disulfide reduction site in the Grx domain, and rotation of the glutaredoxin domain toward the Sec-containing redox active site; Echinococcus granulosus [Wu 2017]

References:
[Su 2005] Su, D.; Novoselov, S.V.; Sun, Q.A.; Moustafa, M.E.; Zhou, Y.; Oko, R.; Hatfield, D.L.; Gladyshev, V.N. Mammalian selenoprotein thioredoxin/glutathione reductase: roles in disulfide bond formation and sperm maturation (2005), J. Biol. Chem., 280, 26491-26498.
[Rendon 2004] Rendon, J.L.; del Arenal, I.P.; Guevara-Flores, A.; Uribe, A.; Plancarte, A.; Mendoza-Hernandez, G. Purification, characterization and kinetic properties of the multifunctional thioredoxin-glutathione reductase from Taenia crassiceps metacestode (cysticerci) (2004), Mol. Biochem. Parasitol., 133, 61-69.
[Lea 2008] Lea, W.A.; Jadhav, A.; Rai, G.; Sayed, A.A.; Cass, C.L.; Inglese, J.; Williams, D.L.; Austin, C.P.; Simeonov, A. A 1,536-well-based kinetic HTS assay for inhibitors of Schistosoma mansoni thioredoxin glutathione reductase (2008), Assay Drug Dev. Technol., 6, 551-555.
[Sun 2005] Sun, Q.A.; Su, D.; Novoselov, S.V.; Carlson, B.A.; Hatfield, D.L.; Gladyshev, V.N. Reaction mechanism and regulation of mammalian thioredoxin/glutathione reductase (2005), Biochemistry, 44, 14528-14537.
[Huang 2008] Huang, H.H.; Arscott, L.D.; Ballou, D.P.; Williams, C.H. Acid-base catalysis in the mechanism of thioredoxin reductase from Drosophila melanogaster (2008), Biochemistry, 47, 1721-1731.
[Agorio 2003] Agorio, A.; Chalar, C.; Cardozo, S.; Salinas, G. Alternative mRNAs arising from trans-splicing code for mitochondrial and cytosolic variants of Echinococcus granulosus thioredoxin glutathione reductase (2003), J. Biol. Chem., 278, 12920-12928.
[Jurado 2003] Jurado, J.; Prieto-Alamo, M.J.; Madrid-Risquez, J.; Pueyo, C. Absolute gene expression patterns of thioredoxin and glutaredoxin redox systems in mouse (2003), J. Biol. Chem., 278, 45546-45554.
[Bonilla 2008] Bonilla, M.; Denicola, A.; Novoselov, S.V.; Turanov, A.A.; Protasio, A.; Izmendi, D.; Gladyshev, V.N.; Salinas, G. Platyhelminth mitochondrial and cytosolic redox homeostasis is controlled by a single thioredoxin glutathione reductase and dependent on selenium and glutathione (2008), J. Biol. Chem., 283, 17898-17907.
[Alger 2002] Alger, H.M.; Williams, D.L. The disulfide redox system of Schistosoma mansoni and the importance of a multifunctional enzyme, thioredoxin glutathione reductase (2002), Mol. Biochem. Parasitol., 121, 129-139.
[Angelucci 2008] Angelucci, F.; Miele, A.E.; Boumis, G.; Dimastrogiovanni, D.; Brunori, M.; Bellelli, A. Glutathione reductase and thioredoxin reductase at the crossroad: the structure of Schistosoma mansoni thioredoxin glutathione reductase (2008), Proteins, 72, 936-945.
[Salinas 2004] Salinas, G.; Selkirk, M.E.; Chalar, C.; Maizels, R.M.; Fernandez, C. Linked thioredoxin-glutathione systems in platyhelminths (2004), Trends Parasitol., 20, 340-346.
[Huang 2011] Huang, H.H.; Day, L.; Cass, C.L.; Ballou, D.P.; Williams, C.H.; Williams, D.L. Investigations of the catalytic mechanism of thioredoxin glutathione reductase from Schistosoma mansoni (2011), Biochemistry, 50, 5870-5882.
[Prast-Nielsen 2011] Prast-Nielsen, S.; Huang, H.H.; Williams, D.L. Thioredoxin glutathione reductase: its role in redox biology and potential as a target for drugs against neglected diseases (2011), Biochim. Biophys. Acta, 1810, 1262-1271.
[Maggioli 2011] Maggioli, G.; Silveira, F.; Martin-Alonso, J.M.; Salinas, G.; Carmona, C.; Parra, F. A recombinant thioredoxin-glutathione reductase from Fasciola hepatica induces a protective response in rabbits (2011), Exp. Parasitol., 129, 323-330.
[Bonilla 2011] Bonilla, M.; Denicola, A.; Marino, S.M.; Gladyshev, V.N.; Salinas, G. Linked thioredoxin-glutathione systems in platyhelminth parasites: alternative pathways for glutathione reduction and deglutathionylation (2011), J. Biol. Chem., 286, 4959-4967.
[Guevara-Flores 2010] Guevara-Flores, A.; Del Arenal, I.P.; Mendoza-Hernandez, G.; Pardo, J.P.; Flores-Herrera, O.; Rendon, J.L. Mitochondrial thioredoxin-glutathione reductase from larval Taenia crassiceps (Cysticerci) (2010), J. Parasitol. Res., 2010, 2010.
[Han 2012] Han, Y.; Zhang, M.; Hong, Y.; Zhu, Z.; Li, D.; Li, X.; Fu, Z.; Lin, J. Characterization of thioredoxin glutathione reductase in Schiotosoma japonicum (2012), Parasitol. Int., 61, 475-480.
[Song 2012] Song, L.; Li, J.; Xie, S.; Qian, C.; Wang, J.; Zhang, W.; Yin, X.; Hua, Z.; Yu, C. Thioredoxin glutathione reductase as a novel drug target: evidence from Schistosoma japonicum (2012), PLoS ONE, 7, e31456.
[Li 2014] Li, Y.; Wu, Q.; Peng, Y.; Huang, F.; Li, X.; Chen, L.; Shi, D.; Zhou, X.; Fan, X. Expression, crystallization and preliminary X-ray diffraction analysis of thioredoxin glutathione reductase from Schistosoma japonicum in complex with FAD (2014), Acta Crystallogr. Sect. F, 70, 92-96 .
[Wu 2017] Wu, Z.; Hou, Y.; Dai, Z.; Hu, C.A.; Wu, G. Metabolism, nutrition, and redox signaling of hydroxyproline (2017), Antioxid. Redox Signal., 30, 674-682.
[Plancarte 2015] Plancarte, A.; Nava, G. Purification and kinetic analysis of cytosolic and mitochondrial thioredoxin glutathione reductase extracted from Taenia solium cysticerci (2015), Exp. Parasitol., 149, 65-73 .
[Gupta 2016] Gupta, A.; Kesherwani, M.; Velmurugan, D.; Tripathi, T. Fasciola gigantica thioredoxin glutathione reductase Biochemical properties and structural modeling (2016), Int. J. Biol. Macromol., 89, 152-160 .
[Huang 2015] Huang, J.; Hua, W.; Li, J.; Hua, Z. Molecular docking to explore the possible binding mode of potential inhibitors of thioredoxin glutathione reductase (2015), Mol. Med. Rep., 12, 5787-5795 .
[Changklungmoa 2015] Changklungmoa, N.; Kueakhai, P.; Sangpairoj, K.; Chaichanasak, P.; Jaikua, W.; Riengrojpitak, S.; Sobhon, P.; Chaithirayanon, K. Molecular cloning and characterization of Fasciola gigantica thioredoxin-glutathione reductase (2015), Parasitol. Res., 114, 2119-2127 .
[Silvestri 2018] Silvestri, I.; Lyu, H.; Fata, F.; Boumis, G.; Miele, A.E.; Ardini, M.; Ippoliti, R.; Bellelli, A.; Jadhav, A.; Lea, W.A.; Simeonov, A.; Cheng, Q.; Arner, E.S.J.; Thatcher, G.R.J.; Petukhov, P.A.; Williams, D.L.; Angelucci, F. Fragment-based discovery of a regulatory site in thioredoxin glutathione reductase acting as ''Doorstop'' for NADPH Entry (2018), ACS Chem. Biol., 13, 2190-2202 .
[Lyu 2020] Lyu, H.; Petukhov, P.A.; Banta, P.R.; Jadhav, A.; Lea, W.A.; Cheng, Q.; Arner, E.S.J.; Simeonov, A.; Thatcher, G.R.J.; Angelucci, F.; Williams, D.L. Characterization of lead compounds targeting the selenoprotein thioredoxin glutathione reductase for treatment of Schistosomiasis (2020), ACS Infect. Dis., 6, 393-405 .
[Tripathi 2020] Tripathi, T.; Chetri, P.B. Potent inhibitors of thioredoxin glutathione reductase grail of anti-Schistosome drug within reach? (2020), ACS Infect. Dis., 6, 893-895 .
[Fata 2021] Fata, F.; Silvestri, I.; Ardini, M.; Ippoliti, R.; Di Leandro, L.; Demitri, N.; Polentarutti, M.; Di Matteo, A.; Lyu, H.; Thatcher, G.R.J.; Petukhov, P.A.; Williams, D.L.; Angelucci, F. Probing the surface of a parasite drug target thioredoxin glutathione reductase using small molecule fragments (2021), ACS Infect. Dis., 7, 1932-1944 .
[Prum 2020] Prum, S.; Plumworasawat, S.; Chaiyadet, S.; Saichua, P.; Thanan, R.; Laha, T.; Laohaviroj, M.; Sripa, B.; Suttiprapa, S. Characterization and in vitro functional analysis of thioredoxin glutathione reductase from the liver fluke Opisthorchis viverrini (2020), Acta Trop., 210, 105621 .
[Salinas 2017] Salinas, G.; Gao, W.; Wang, Y.; Bonilla, M.; Yu, L.; Novikov, A.; Virginio, V.G.; Ferreira, H.B.; Vieites, M.; Gladyshev, V.N.; Gambino, D.; Dai, S. The enzymatic and structural basis for inhibition of Echinococcus granulosus thioredoxin glutathione reductase by gold(I) (2017), Antioxid. Redox Signal., 27, 1491-1504 .
[Kalita 2018a] Kalita, P.; Shukla, H.; Gadhave, K.; Giri, R.; Tripathi, T. Role of the glutaredoxin domain and FAD in the stabilization of thioredoxin glutathione reductase (2018), Arch. Biochem. Biophys., 656, 38-45 .
[Kalita 2019] Kalita, P.; Shukla, H.; Das, K.C.; Tripathi, T. Conserved Arg451 residue is critical for maintaining the stability and activity of thioredoxin glutathione reductase (2019), Arch. Biochem. Biophys., 674, 108098 .
[Kalita 2018b] Kalita, P.; Shukla, H.; Shukla, R.; Tripathi, T. Biochemical and thermodynamic comparison of the selenocysteine containing and non-containing thioredoxin glutathione reductase of Fasciola gigantica (2018), Biochim. Biophys. Acta Gen. Subj., 1862, 1306-1316 .
[Rendon 2018] Rendon, J.L.; Miranda-Leyva, M.; Guevara-Flores, A.; Martinez-Gonzalez, J.J.; Del Arenal, I.P.; Flores-Herrera, O.; Pardo, J.P. Insight into the mechanistic basis of the hysteretic-like kinetic behavior of thioredoxin-glutathione reductase (TGR) (2018), Enzyme Res., 2018, 3215462 .
[Brandstaedter 2018] Brandstaedter, C.; Fritz-Wolf, K.; Weder, S.; Fischer, M.; Hecker, B.; Rahlfs, S.; Becker, K. Kinetic characterization of wild-type and mutant human thioredoxin glutathione reductase defines its reaction and regulatory mechanisms (2018), FEBS J., 285, 542-558 .
[Guevara-Flores 2019] Guevara-Flores, A.; Martinez-Gonzalez, J.J.; Herrera-Juarez, A.M.; Rendon, J.L.; Gonzalez-Andrade, M.; Torres Duran, P.V.; Enriquez-Habib, R.G.; Del Arenal Mena, I.P. Effect of curcuminoids and curcumin derivate products on thioredoxin-glutathione reductase from Taenia crassiceps cysticerci. Evidence suggesting a curcumin oxidation product as a suitable inhibitor (2019), PLoS ONE, 14, e0220098 .